Organism: Helicobacter pylori (strain DSM 105292 / G27)

Sub-pathway: L-tryptophan from chorismate
Step 2 of 5: Anthranilate phosphoribosyltransferase, gene trpD (HPG27_1226), UniProt B5Z8S5, EC 2.4.2.18
  N-(5-phospho-beta-D-ribosyl)anthranilate + diphosphate = 5-phospho-alpha-D-ribose 1-diphosphate + anthranilate [RHEA:11768]
  Cofactors: Mg(2+)
  Function: Catalyzes the transfer of the phosphoribosyl group of 5-phosphorylribose-1-pyrophosphate (PRPP) to anthranilate to yield N-(5'-phosphoribosyl)-anthranilate (PRA).
  Evidence for the pathway: by sequence model
Step 5 of 5: Tryptophan synthase alpha chain, gene trpA (HPG27_1223), UniProt B5Z8S2, EC 4.2.1.20
  (1S,2R)-1-C-(indol-3-yl)glycerol 3-phosphate + L-serine = D-glyceraldehyde 3-phosphate + L-tryptophan + H2O [RHEA:10532]
  Evidence for the pathway: by sequence model

Pathway: L-tryptophan biosynthesis (amino-acid biosynthesis) in Helicobacter pylori (strain DSM 105292 / G27).
